MNXR100615: Fatty acid intracellular transport

Reaction: hexacosanoyl-CoA (MNXM1103880) [side 1] = hexacosanoyl-CoA (MNXM1103880) [side 2]
Mass and charge balanced. Transport between compartments.
Compounds:
- hexacosanoyl-CoA (MNXM1103880; chebi:64868), C47H82N7O17P3S, charge -4, SMILES CCCCCCCCCCCCCCCCCCCCCCCCCC(=O)SCCNC(=O)CCNC(=O)[C@H](O)C(C)(C)COP(=O)([O-])OP(=O)([O-])OC[C@H]1O[C@@H](N2C=NC3=C2N=CN=C3N)[C@H](O)[C@@H]1OP(=O)([O-])[O-]

The same reaction in each source database:
- BiGG HEXCCOAtx (Fatty acid intracellular transport): Hexacosanoyl CoA  n C260CoA  C47H82N7O17P3S [peroxisome] = Hexacosanoyl CoA  n C260CoA  C47H82N7O17P3S [cytosol]
- VMH HEXCCOAtx: Hexacosanoyl-CoA (n-C26:0CoA) [cytosol] => Hexacosanoyl-CoA (n-C26:0CoA) [peroxisome]
